Organism: Aspergillus nidulans (strain FGSC A4 / ATCC 38163 / CBS 112.46 / NRRL 194 / M139) (Emericella nidulans)

Member: Isochorismatase-like protein asqB, gene asqB, UniProt Q5AR45, EC 3.-.-.-
  [(1'E)-5'-(3',3'-dimethyloxiran-2'-yl)-3'-hydroxy-3'-methylpent-1'-en-1'-yl]-quinolinone B => yaequinolone C [RHEA:74495]
  Evidence for the pathway: curator inference (PMID:25251934)
Member: Dehydratase asqC, gene asqC, UniProt Q5AR46, EC 4.2.1.-
  [(1'E)-5'-(3',3'-dimethyloxiran-2'-yl)-3'-hydroxy-3'-methylpent-1'-en-1'-yl]-quinolinone B => (1'E,3'E)-5-(3,3-dimethyloxiran-2-yl)-3-methylhexa-1,3-dienyl-quinolinone B + H2O [RHEA:74507] PMID:28114276
  Function: Dehydratase; part of the gene cluster that mediates the biosynthesis of the aspoquinolone mycotoxins (PubMed:25251934, PubMed:28114276). Within the pathway, the dehydratase asqC catalyzes the dehydratation of the epoxide at C-3 to produce (1'E,3'E)-5-(3,3-dimethyloxiran-2-yl)-3-methylhexa-1,3-dienyl-quinolinone B (PubMed:28114276). The first step of the pathway is catalyzed by the nonribosomal peptide synthetase asqK that condenses anthranilic acid and O-methyl-L-tyrosine to produce 4'-methoxycyclopeptin. 4'-methoxycyclopeptin is then converted to 4'-methoxydehydrocyclopeptin by the ketoglutarate-dependent dioxygenase asqJ. AsqJ also converts its first product 4'-methoxydehydrocyclopeptin to 4'-methoxycyclopenin. The following conversion of 4'-methoxycyclopenin into 4'-methoxyviridicatin is catalyzed by the cyclopenase asqI. 4'-methoxyviridicatin is the precursor of quinolone natural products, and is further converted to quinolinone B. The prenyltransferase asqH1 then catalyzes the canonical Friedel-Crafts alkylation of quinolinone B with dimethylallyl cation to yield dimethylallyl quinolone, which is subjected to FAD-dependent dehydrogenation by the FAD-linked oxidoreductase asqF to yield conjugated aryl diene. The delta(3') double bond then serves as the site of the second alkylation with DMAPP catalyzed by the prenyltransferase asqH2 to yield a carbenium ion intermediate, which can be attacked by H(2)O to yield a styrenyl quinolone containing a C3'-hydroxyprenyl chain. The FAD-dependent monooxygenase asqG performs epoxidation of the terminal C7'-C8' olefin. Finally, after dehydratation of the epoxide at C3 by asqC, the quinolone epoxide rearrangement protein asqO catalyzes an enzymatic 3-exo-tet cyclization to yield the cyclopropyl-THF ring system in aspoquinolone (Probable).
  Evidence for the pathway: experimental (PMID:28114276)
Member: O-methyltransferase asqD, gene asqD, UniProt Q5AR47, EC 2.1.1.-
  Function: O-methyltransferase; part of the gene cluster that mediates the biosynthesis of the aspoquinolone mycotoxins (PubMed:25251934). The role of asqD within the aspoquinolone pathway has still to be determined (Probable). The first step of the pathway is catalyzed by the nonribosomal peptide synthetase asqK that condenses anthranilic acid and O-methyl-L-tyrosine to produce 4'-methoxycyclopeptin. 4'-methoxycyclopeptin is then converted to 4'-methoxydehydrocyclopeptin by the ketoglutarate-dependent dioxygenase asqJ. AsqJ also converts its first product 4'-methoxydehydrocyclopeptin to 4'-methoxycyclopenin. The following conversion of 4'-methoxycyclopenin into 4'-methoxyviridicatin is catalyzed by the cyclopenase asqI. 4'-methoxyviridicatin is the precursor of quinolone natural products, and is further converted to quinolinone B. The prenyltransferase asqH1 then catalyzes the canonical Friedel-Crafts alkylation of quinolinone B with dimethylallyl cation to yield dimethylallyl quinolone, which is subjected to FAD-dependent dehydrogenation by the FAD-linked oxidoreductase asqF to yield conjugated aryl diene. The delta(3') double bond then serves as the site of the second alkylation with DMAPP catalyzed by the prenyltransferase asqH2 to yield a carbenium ion intermediate, which can be attacked by H(2)O to yield a styrenyl quinolone containing a C3'-hydroxyprenyl chain. The FAD-dependent monooxygenase asqG performs epoxidation of the terminal C7'-C8' olefin. Finally, after dehydratation of the epoxide at C3 by asqC, the quinolone epoxide rearrangement protein asqO catalyzes an enzymatic 3-exo-tet cyclization to yield the cyclopropyl-THF ring system in aspoquinolone (Probable).
  Evidence for the pathway: curator inference (PMID:25251934)
Member: Short chain dehydrogenase asqE, gene asqE, UniProt Q5AR48, EC 1.1.1.1
  a primary alcohol + NAD(+) = an aldehyde + NADH + H(+) [RHEA:10736]
  a secondary alcohol + NAD(+) = a ketone + NADH + H(+) [RHEA:10740]
  Function: Short chain dehydrogenase; part of the gene cluster that mediates the biosynthesis of the aspoquinolone mycotoxins (PubMed:25251934). The role of asqE within the aspoquinolone pathway has still to be determined (Probable). The first step of the pathway is catalyzed by the nonribosomal peptide synthetase asqK that condenses anthranilic acid and O-methyl-L-tyrosine to produce 4'-methoxycyclopeptin. 4'-methoxycyclopeptin is then converted to 4'-methoxydehydrocyclopeptin by the ketoglutarate-dependent dioxygenase asqJ. AsqJ also converts its first product 4'-methoxydehydrocyclopeptin to 4'-methoxycyclopenin. The following conversion of 4'-methoxycyclopenin into 4'-methoxyviridicatin is catalyzed by the cyclopenase asqI. 4'-methoxyviridicatin is the precursor of quinolone natural products, and is further converted to quinolinone B. The prenyltransferase asqH1 then catalyzes the canonical Friedel-Crafts alkylation of quinolinone B with dimethylallyl cation to yield dimethylallyl quinolone, which is subjected to FAD-dependent dehydrogenation by the FAD-linked oxidoreductase asqF to yield conjugated aryl diene. The delta(3') double bond then serves as the site of the second alkylation with DMAPP catalyzed by the prenyltransferase asqH2 to yield a carbenium ion intermediate, which can be attacked by H(2)O to yield a styrenyl quinolone containing a C3'-hydroxyprenyl chain. The FAD-dependent monooxygenase asqG performs epoxidation of the terminal C7'-C8' olefin. Finally, after dehydratation of the epoxide at C3 by asqC, the quinolone epoxide rearrangement protein asqO catalyzes an enzymatic 3-exo-tet cyclization to yield the cyclopropyl-THF ring system in aspoquinolone (Probable).
  Evidence for the pathway: curator inference (PMID:25251934)
Member: FAD-dependent monooxygenase asqG, gene asqG, UniProt Q5AR50, EC 1.-.-.-
  [(1'E)-3'-hydroxy-3',7'-dimethylocta-1',6'-dien-1'-yl]-quinolinone B + NADPH + O2 + H(+) => [(1'E)-5'-(3',3'-dimethyloxiran-2'-yl)-3'-hydroxy-3'-methylpent-1'-en-1'-yl]-quinolinone B + NADP(+) + H2O [RHEA:74011] PMID:28114276
  Cofactors: FAD
  Location: Membrane; Multi-pass membrane protein
  Evidence for the pathway: experimental (PMID:28114276)
Member: FAD-linked oxidoreductase asqF, gene asqH, UniProt Q5AR49, EC 1.1.99.-
  peniprequinolone + A => yaequinolone E + AH2 [RHEA:74003]
  Cofactors: FAD
  Evidence for the pathway: curator inference (PMID:25251934)
Member: Prenyltransferase asqH1, gene asqH1, UniProt C8VJQ1, EC 2.5.1.-
  quinolinone B + dimethylallyl diphosphate => peniprequinolone + diphosphate [RHEA:73999]
  Function: Prenyltransferase; part of the gene cluster that mediates the biosynthesis of the aspoquinolone mycotoxins (PubMed:25251934). Within the pathway, the prenyltransferase asqH1 catalyzes the canonical Friedel-Crafts alkylation of quinolinone B with dimethylallyl cation to yield dimethylallyl quinolone (By similarity). The first step of the pathway is catalyzed by the nonribosomal peptide synthetase asqK that condenses anthranilic acid and O-methyl-L-tyrosine to produce 4'-methoxycyclopeptin. 4'-methoxycyclopeptin is then converted to 4'-methoxydehydrocyclopeptin by the ketoglutarate-dependent dioxygenase asqJ. AsqJ also converts its first product 4'-methoxydehydrocyclopeptin to 4'-methoxycyclopenin. The following conversion of 4'-methoxycyclopenin into 4'-methoxyviridicatin is catalyzed by the cyclopenase asqI. 4'-methoxyviridicatin is the precursor of quinolone natural products, and is further converted to quinolinone B. The prenyltransferase asqH1 then catalyzes the canonical Friedel-Crafts alkylation of quinolinone B with dimethylallyl cation to yield dimethylallyl quinolone, which is subjected to FAD-dependent dehydrogenation by the FAD-linked oxidoreductase asqF to yield conjugated aryl diene. The delta(3') double bond then serves as the site of the second alkylation with DMAPP catalyzed by the prenyltransferase asqH2 to yield a carbenium ion intermediate, which can be attacked by H(2)O to yield a styrenyl quinolone containing a C3'-hydroxyprenyl chain. The FAD-dependent monooxygenase asqG performs epoxidation of the terminal C7'-C8' olefin. Finally, after dehydratation of the epoxide at C3 by asqC, the quinolone epoxide rearrangement protein asqO catalyzes an enzymatic 3-exo-tet cyclization to yield the cyclopropyl-THF ring system in aspoquinolone (Probable).
  Evidence for the pathway: curator inference (PMID:25251934)
Member: Prenyltransferase asqH2, gene asqH2, UniProt C8VJQ0, EC 2.5.1.-
  yaequinolone E + dimethylallyl diphosphate + H2O => [(1'E)-3'-hydroxy-3',7'-dimethylocta-1',6'-dien-1'-yl]-quinolinone B + diphosphate [RHEA:74007]
  Evidence for the pathway: curator inference (PMID:25251934)
Member: Cyclopenase asqI, gene asqI, UniProt C8VJQ3, EC 4.1.99.27
  (-)-cyclopenine => viridicatin + methyl isocyanate + H(+) [RHEA:73415] PMID:30026518
  (-)-4'-methoxycyclopenine => 4'-methoxyviridicatin + methyl isocyanate + H(+) [RHEA:74463] PMID:30026518
  Cofactors: Zn(2+)
  Function: Cyclopenase; part of the gene cluster that mediates the biosynthesis of the aspoquinolone mycotoxins (PubMed:25251934, PubMed:30026518). Within the pathway, the cyclopenase asqI catalyzes the conversion of 4'-methoxycyclopenin into 4'-methoxyviridicatin (PubMed:30026518). Cyclopenin can also be converted into viridicatin by asqI (PubMed:30026518). The first step of the pathway is catalyzed by the nonribosomal peptide synthetase asqK that condenses anthranilic acid and O-methyl-L-tyrosine to produce 4'-methoxycyclopeptin. 4'-methoxycyclopeptin is then converted to 4'-methoxydehydrocyclopeptin by the ketoglutarate-dependent dioxygenase asqJ. AsqJ also converts its first product 4'-methoxydehydrocyclopeptin to 4'-methoxycyclopenin. The following conversion of 4'-methoxycyclopenin into 4'-methoxyviridicatin is catalyzed by the cyclopenase asqI. 4'-methoxyviridicatin is the precursor of quinolone natural products, and is further converted to quinolinone B. The prenyltransferase asqH1 then catalyzes the canonical Friedel-Crafts alkylation of quinolinone B with dimethylallyl cation to yield dimethylallyl quinolone, which is subjected to FAD-dependent dehydrogenation by the FAD-linked oxidoreductase asqF to yield conjugated aryl diene. The delta(3') double bond then serves as the site of the second alkylation with DMAPP catalyzed by the prenyltransferase asqH2 to yield a carbenium ion intermediate, which can be attacked by H(2)O to yield a styrenyl quinolone containing a C3'-hydroxyprenyl chain. The FAD-dependent monooxygenase asqG performs epoxidation of the terminal C7'-C8' olefin. Finally, after dehydratation of the epoxide at C3 by asqC, the quinolone epoxide rearrangement protein asqO catalyzes an enzymatic 3-exo-tet cyclization to yield the cyclopropyl-THF ring system in aspoquinolone (Probable).
  Evidence for the pathway: experimental (PMID:30026518)
Member: Iron/alpha-ketoglutarate-dependent dioxygenase asqJ, gene asqJ, UniProt Q5AR53, EC 1.14.11.81
  (-)-4'-methoxycyclopeptine + 2-oxoglutarate + O2 => (Z)-4'-methoxydehydrocyclopeptine + succinate + CO2 + H2O [RHEA:74471] PMID:25251934, PMID:26553478
  (Z)-4'-methoxydehydrocyclopeptine + 2-oxoglutarate + O2 => (-)-4'-methoxycyclopenine + succinate + CO2 [RHEA:74475] PMID:25251934, PMID:26553478
  (-)-cyclopeptine + 2-oxoglutarate + O2 => (Z)-dehydrocyclopeptine + succinate + CO2 + H2O [RHEA:74479] PMID:25251934
  (-)-cyclopenine + succinate + CO2 => (Z)-dehydrocyclopeptine + 2-oxoglutarate + O2 [RHEA:74483] PMID:25251934
  Cofactors: Fe cation
  Evidence for the pathway: experimental (PMID:25251934, PMID:26553478)
Member: Nonribosomal peptide synthetase asqK, gene asqK, UniProt Q5AR54, EC 6.3.2.-, 6.3.2.40
  O-methyl-L-tyrosine + anthranilate + S-adenosyl-L-methionine + 2 ATP => (-)-4'-methoxycyclopeptine + 2 AMP + S-adenosyl-L-homocysteine + 2 diphosphate + 2 H(+) [RHEA:74487] PMID:25251934
  anthranilate + L-phenylalanine + S-adenosyl-L-methionine + 2 ATP => cyclopeptine + 2 AMP + S-adenosyl-L-homocysteine + 2 diphosphate + 2 H(+) [RHEA:35091] PMID:25251934
  Function: Nonribosomal peptide synthetase; part of the gene cluster that mediates the biosynthesis of the aspoquinolone mycotoxins (PubMed:25251934). The first stage is catalyzed by the nonribosomal peptide synthetase asqK that condenses anthranilic acid and O-methyl-L-tyrosine to produce 4'-methoxycyclopeptin (PubMed:25251934). AsqK is also able to use anthranilic acid and L-phenylalanine as substrates to produce cyclopeptin, but at a tenfold lower rate (PubMed:25251934). Within the pathway, 4'-methoxycyclopeptin is then converted to 4'-methoxydehydrocyclopeptin by the ketoglutarate-dependent dioxygenase asqJ. AsqJ also converts its first product 4'-methoxydehydrocyclopeptin to 4'-methoxycyclopenin. The following conversion of 4'-methoxycyclopenin into 4'-methoxyviridicatin is catalyzed by the cyclopenase asqI. 4'-methoxyviridicatin is the precursor of quinolone natural products, and is further converted to quinolinone B. The prenyltransferase asqH1 then catalyzes the canonical Friedel-Crafts alkylation of quinolinone B with dimethylallyl cation to yield dimethylallyl quinolone, which is subjected to FAD-dependent dehydrogenation by the FAD-linked oxidoreductase asqF to yield conjugated aryl diene. The delta(3') double bond then serves as the site of the second alkylation with DMAPP catalyzed by the prenyltransferase asqH2 to yield a carbenium ion intermediate, which can be attacked by H(2)O to yield a styrenyl quinolone containing a C3'-hydroxyprenyl chain. The FAD-dependent monooxygenase asqG performs epoxidation of the terminal C7'-C8' olefin. Finally, after dehydratation of the epoxide at C3 by asqC, the quinolone epoxide rearrangement protein asqO catalyzes an enzymatic 3-exo-tet cyclization to yield the cyclopropyl-THF ring system in aspoquinolone (Probable).
  Evidence for the pathway: experimental (PMID:25251934)
Member: Cytochrome P450 monooxygenase asqL, gene asqL, UniProt Q5AR55, EC 1.-.-.-
  Cofactors: heme
  Function: Cytochrome P450 monooxygenase; part of the gene cluster that mediates the biosynthesis of the aspoquinolone mycotoxins (PubMed:25251934). The role of asqL within the aspoquinolone pathway has still to be determined (Probable). The first step of the pathway is catalyzed by the nonribosomal peptide synthetase asqK that condenses anthranilic acid and O-methyl-L-tyrosine to produce 4'-methoxycyclopeptin. 4'-methoxycyclopeptin is then converted to 4'-methoxydehydrocyclopeptin by the ketoglutarate-dependent dioxygenase asqJ. AsqJ also converts its first product 4'-methoxydehydrocyclopeptin to 4'-methoxycyclopenin. The following conversion of 4'-methoxycyclopenin into 4'-methoxyviridicatin is catalyzed by the cyclopenase asqI. 4'-methoxyviridicatin is the precursor of quinolone natural products, and is further converted to quinolinone B. The prenyltransferase asqH1 then catalyzes the canonical Friedel-Crafts alkylation of quinolinone B with dimethylallyl cation to yield dimethylallyl quinolone, which is subjected to FAD-dependent dehydrogenation by the FAD-linked oxidoreductase asqF to yield conjugated aryl diene. The delta(3') double bond then serves as the site of the second alkylation with DMAPP catalyzed by the prenyltransferase asqH2 to yield a carbenium ion intermediate, which can be attacked by H(2)O to yield a styrenyl quinolone containing a C3'-hydroxyprenyl chain. The FAD-dependent monooxygenase asqG performs epoxidation of the terminal C7'-C8' olefin. Finally, after dehydratation of the epoxide at C3 by asqC, the quinolone epoxide rearrangement protein asqO catalyzes an enzymatic 3-exo-tet cyclization to yield the cyclopropyl-THF ring system in aspoquinolone (Probable).
  Evidence for the pathway: curator inference (PMID:25251934)
Member: Monooxygenase asqM, gene asqM, UniProt Q5AR56, EC 1.-.-.-
  Cofactors: FAD
  Function: Monooxygenase; part of the gene cluster that mediates the biosynthesis of the aspoquinolone mycotoxins (PubMed:25251934). The role of asqM within the aspoquinolone pathway has still to be determined (Probable). The first step of the pathway is catalyzed by the nonribosomal peptide synthetase asqK that condenses anthranilic acid and O-methyl-L-tyrosine to produce 4'-methoxycyclopeptin. 4'-methoxycyclopeptin is then converted to 4'-methoxydehydrocyclopeptin by the ketoglutarate-dependent dioxygenase asqJ. AsqJ also converts its first product 4'-methoxydehydrocyclopeptin to 4'-methoxycyclopenin. The following conversion of 4'-methoxycyclopenin into 4'-methoxyviridicatin is catalyzed by the cyclopenase asqI. 4'-methoxyviridicatin is the precursor of quinolone natural products, and is further converted to quinolinone B. The prenyltransferase asqH1 then catalyzes the canonical Friedel-Crafts alkylation of quinolinone B with dimethylallyl cation to yield dimethylallyl quinolone, which is subjected to FAD-dependent dehydrogenation by the FAD-linked oxidoreductase asqF to yield conjugated aryl diene. The delta(3') double bond then serves as the site of the second alkylation with DMAPP catalyzed by the prenyltransferase asqH2 to yield a carbenium ion intermediate, which can be attacked by H(2)O to yield a styrenyl quinolone containing a C3'-hydroxyprenyl chain. The FAD-dependent monooxygenase asqG performs epoxidation of the terminal C7'-C8' olefin. Finally, after dehydratation of the epoxide at C3 by asqC, the quinolone epoxide rearrangement protein asqO catalyzes an enzymatic 3-exo-tet cyclization to yield the cyclopropyl-THF ring system in aspoquinolone (Probable).
  Evidence for the pathway: curator inference (PMID:25251934)
Member: O-methyltransferase asqN, gene asqN, UniProt Q5AR57, EC 2.1.1.-
  Function: O-methyltransferase; part of the gene cluster that mediates the biosynthesis of the aspoquinolone mycotoxins (PubMed:25251934). The role of asqN within the aspoquinolone pathway has still to be determined (Probable). The first step of the pathway is catalyzed by the nonribosomal peptide synthetase asqK that condenses anthranilic acid and O-methyl-L-tyrosine to produce 4'-methoxycyclopeptin. 4'-methoxycyclopeptin is then converted to 4'-methoxydehydrocyclopeptin by the ketoglutarate-dependent dioxygenase asqJ. AsqJ also converts its first product 4'-methoxydehydrocyclopeptin to 4'-methoxycyclopenin. The following conversion of 4'-methoxycyclopenin into 4'-methoxyviridicatin is catalyzed by the cyclopenase asqI. 4'-methoxyviridicatin is the precursor of quinolone natural products, and is further converted to quinolinone B. The prenyltransferase asqH1 then catalyzes the canonical Friedel-Crafts alkylation of quinolinone B with dimethylallyl cation to yield dimethylallyl quinolone, which is subjected to FAD-dependent dehydrogenation by the FAD-linked oxidoreductase asqF to yield conjugated aryl diene. The delta(3') double bond then serves as the site of the second alkylation with DMAPP catalyzed by the prenyltransferase asqH2 to yield a carbenium ion intermediate, which can be attacked by H(2)O to yield a styrenyl quinolone containing a C3'-hydroxyprenyl chain. The FAD-dependent monooxygenase asqG performs epoxidation of the terminal C7'-C8' olefin. Finally, after dehydratation of the epoxide at C3 by asqC, the quinolone epoxide rearrangement protein asqO catalyzes an enzymatic 3-exo-tet cyclization to yield the cyclopropyl-THF ring system in aspoquinolone (Probable).
  Evidence for the pathway: curator inference (PMID:25251934)
Member: Quinolone epoxide rearrangement protein asqO, gene asqO, UniProt P9WEP9, EC 4.2.-.-
  (1'E,3'E)-5-(3,3-dimethyloxiran-2-yl)-3-methylhexa-1,3-dienyl-quinolinone B => aspoquinolone A [RHEA:74511] PMID:28114276
  (1'E,3'E)-5-(3,3-dimethyloxiran-2-yl)-3-methylhexa-1,3-dienyl-quinolinone B => aspoquinolone B [RHEA:74515] PMID:28114276
  Function: Quinolone epoxide rearrangement protein; part of the gene cluster that mediates the biosynthesis of the aspoquinolone mycotoxins (PubMed:25251934, PubMed:28114276, PubMed:30026518). Within the pathway, asqO catalyzes an enzymatic 3-exo-tet cyclization to yield the cyclopropyl-THF ring system in aspoquinolone (PubMed:28114276, PubMed:30026518). The first step of the pathway is catalyzed by the nonribosomal peptide synthetase asqK that condenses anthranilic acid and O-methyl-L-tyrosine to produce 4'-methoxycyclopeptin. 4'-methoxycyclopeptin is then converted to 4'-methoxydehydrocyclopeptin by the ketoglutarate-dependent dioxygenase asqJ. AsqJ also converts its first product 4'-methoxydehydrocyclopeptin to 4'-methoxycyclopenin. The following conversion of 4'-methoxycyclopenin into 4'-methoxyviridicatin is catalyzed by the cyclopenase asqI. 4'-methoxyviridicatin is the precursor of quinolone natural products, and is further converted to quinolinone B. The prenyltransferase asqH1 then catalyzes the canonical Friedel-Crafts alkylation of quinolinone B with dimethylallyl cation to yield dimethylallyl quinolone, which is subjected to FAD-dependent dehydrogenation by the FAD-linked oxidoreductase asqF to yield conjugated aryl diene. The delta(3') double bond then serves as the site of the second alkylation with DMAPP catalyzed by the prenyltransferase asqH2 to yield a carbenium ion intermediate, which can be attacked by H(2)O to yield a styrenyl quinolone containing a C3'-hydroxyprenyl chain. The FAD-dependent monooxygenase asqG performs epoxidation of the terminal C7'-C8' olefin. Finally, after dehydratation of the epoxide at C3 by asqC, the quinolone epoxide rearrangement protein asqO catalyzes an enzymatic 3-exo-tet cyclization to yield the cyclopropyl-THF ring system in aspoquinolone (Probable).
  Evidence for the pathway: experimental (PMID:30026518)

Pathway: Alkaloid biosynthesis in Aspergillus nidulans (strain FGSC A4 / ATCC 38163 / CBS 112.46 / NRRL 194 / M139) (Emericella nidulans).
